Mannose
Homo sapiens, Comparative Toxicogenomics Database, MeSH D008358

Interactions in context:
- Mannose inhibits the reaction [Deoxyglucose results in increased expression of DDIT3 protein] (PMID 20593179)
- Mannose inhibits the reaction [Deoxyglucose results in increased expression of HSPA5 protein] (PMID 20593179)
- Mannose inhibits the reaction [[chromic chloride results in increased activity of INS protein modified form] which results in increased secretion of Adenosine Triphosphate] (PMID 17965850)
- Mannose inhibits the reaction [Deoxyglucose results in increased prenylation of MAP1LC3B protein] (PMID 20593179)
- PIGV protein results in increased metabolism of Mannose (PMID 15623507)

Effects on cell and tissue processes:
- [bufalin affects carbohydrate metabolic process] which results in decreased abundance of Mannose, in A549 Cells (PMID 36924737)
